homeobox protein EMX
KEGG ortholog K09317
Symbol: EMX

Diseases
  Schizencephaly (H01160)

Functional classification
  KEGG Orthology (KO) > Brite Hierarchies > Protein families: genetic information processing > Transcription factors
  Transcription factors > Eukaryotic type > Helix-turn-helix > Homeo domain ANTP: NKL

Genes in model organisms
  Homo sapiens (human): EMX1, EMX2
  Mus musculus (house mouse): Emx1, Emx2
  Drosophila melanogaster (fruit fly): ems, E5
  Caenorhabditis elegans (nematode): ceh-2
  Rattus norvegicus (rat): Emx2, Emx1
  Danio rerio (zebrafish): emx3, emx2, emx1

References
  Shinozaki K et al. Emx1 and Emx2 cooperate in initial phase of archipallium development. Mech Dev 121:475-89 (2004) doi:10.1016/j.mod.2004.03.013
